RHEA:66368: 6-methyl-3,7-dioxodecanedioyl-CoA + CoA = 4-methyl-5-oxo-octanedioyl-CoA + acetyl-CoA

Left side:
- 6-methyl-3,7-dioxodecanedioyl-CoA [6-methyl-3,7-dioxodecanedioyl-CoA(5−)]: CHEBI:167102; formula C32H45N7O21P3S, charge -5; SMILES CC(CCC(=O)CC(=O)SCCNC(=O)CCNC(=O)[C@H](O)C(C)(C)COP(=O)([O-])OP(=O)([O-])OC[C@H]1O[C@@H](n2cnc3c(N)ncnc32)[C@H](O)[C@@H]1OP(=O)([O-])[O-])C(=O)CCC(=O)[O-]
- CoA [coenzyme A(4−)]: CHEBI:57287; formula C21H32N7O16P3S, charge -4; SMILES CC(C)(COP(=O)([O-])OP(=O)([O-])OC[C@H]1O[C@@H](n2cnc3c(N)ncnc32)[C@H](O)[C@@H]1OP(=O)([O-])[O-])[C@@H](O)C(=O)NCCC(=O)NCCS
Right side:
- 4-methyl-5-oxo-octanedioyl-CoA [4-methyl-5-oxo-octanedioyl-CoA(5−)]: CHEBI:167103; formula C30H43N7O20P3S, charge -5; SMILES CC(CCC(=O)SCCNC(=O)CCNC(=O)[C@H](O)C(C)(C)COP(=O)([O-])OP(=O)([O-])OC[C@H]1O[C@@H](n2cnc3c(N)ncnc32)[C@H](O)[C@@H]1OP(=O)([O-])[O-])C(=O)CCC(=O)[O-]
- acetyl-CoA [acetyl-CoA(4−)]: CHEBI:57288; formula C23H34N7O17P3S, charge -4; SMILES CC(=O)SCCNC(=O)CCNC(=O)[C@H](O)C(C)(C)COP(=O)([O-])OP(=O)([O-])OC[C@H]1O[C@@H](n2cnc3c(N)ncnc32)[C@H](O)[C@@H]1OP(=O)([O-])[O-]
Reaction SMILES (left to right): CC(CCC(=O)CC(=O)SCCNC(=O)CCNC(=O)[C@H](O)C(C)(C)COP(=O)([O-])OP(=O)([O-])OC[C@H]1O[C@@H](N2C=NC3=C2N=CN=C3N)[C@H](O)[C@@H]1OP(=O)([O-])[O-])C(=O)CCC(=O)[O-].CC(C)(COP(=O)([O-])OP(=O)([O-])OC[C@H]1O[C@@H](N2C=NC3=C2N=CN=C3N)[C@H](O)[C@@H]1OP(=O)([O-])[O-])[C@@H](O)C(=O)NCCC(=O)NCCS>>CC(CCC(=O)SCCNC(=O)CCNC(=O)[C@H](O)C(C)(C)COP(=O)([O-])OP(=O)([O-])OC[C@H]1O[C@@H](N2C=NC3=C2N=CN=C3N)[C@H](O)[C@@H]1OP(=O)([O-])[O-])C(=O)CCC(=O)[O-].CC(=O)SCCNC(=O)CCNC(=O)[C@H](O)C(C)(C)COP(=O)([O-])OP(=O)([O-])OC[C@H]1O[C@@H](N2C=NC3=C2N=CN=C3N)[C@H](O)[C@@H]1OP(=O)([O-])[O-]
Status: approved, chemically balanced.
Cross-references: MetaCyc RXN-19800

Enzymes curated in Swiss-Prot (1 proteins, 1 organisms):
- Mycobacterium tuberculosis (strain ATCC 25618 / H37Rv): fadA6, Steroid 3-ketoacyl-CoA thiolase FadA6 (I6XHJ3; physiological direction left-to-right; experimental; PMID:28377529)

Literature: PMID:28377529, PMID:29581275
